Relations of Homo sapiens GRM1 in Comparative Toxicogenomics Database, through Pathway Commons
This database curates links between chemicals and genes. Its gene-to-gene pairs are inferred by rule, often only because both genes are linked to the same chemical, so the cited papers may not show a direct effect.

GRM1 is affected by 4,4'-sulfonyldiphenol [PMID 31601247]; CGP 52608 [PMID 28238834]; S-(1,2-dichlorovinyl)-L-cysteine [PMID 35811015]; Zinc deficiency [PMID 18356318]; aflatoxin B1 [PMID 27153756, 30157460]; arsenite(3-) [PMID 23974009]; benzo[a]pyrene [PMID 27901495]; butan-1-ol [PMID 15470141]; doxorubicin [PMID 29803840]; ethylbenzene [PMID 33438815]; toluene [PMID 33438815]; valproic acid [PMID 24935251, 28001369]; vorinostat [PMID 27188386]; xylene [PMID 33438815].
GRM1 is in a complex with RORA.